Curated chemical-gene interactions, Comparative Toxicogenomics Database
Organism: Homo sapiens

The compound results in decreased phosphorylation of protein:
- MAPK1, MAPK3 (PMID 15029211)
- FGFR3 (PMID 14871245)

The compound results in decreased expression of protein:
- MAPK1, MAPK3, STAT3 (PMID 14871245)

The compound results in decreased activity of protein mutant form:
- CEP43, FGFR1 (PMID 16103074)

The compound results in decreased activity of protein:
- FGFR1 (PMID 16091734)
- FGFR3 (PMID 15029211)

The compound affects the expression of protein:
- FGFR3 (PMID 14871245)

The compound results in decreased expression of mRNA alternative form:
- TACR1 (PMID 16154193)

Interactions in context:
- the compound inhibits the reaction [FGF2 protein results in increased phosphorylation of AKT1 protein] (PMID 15631803)
- the compound inhibits the reaction [FGF1 protein results in increased activity of FGFR3 protein] (PMID 14871245)
- the compound inhibits the reaction [FGF2 protein results in increased expression of and results in increased activity of HIF1A protein] (PMID 15631803)
- the compound inhibits the reaction [FGF2 protein results in increased expression of FOS mRNA] (PMID 16188231)
- the compound inhibits the reaction [FGF2 protein results in increased expression of TACR1 mRNA alternative form] (PMID 16154193)
- the compound inhibits the reaction [FGF2 protein results in increased phosphorylation of MAPK14 protein] (PMID 15631803)
- the compound inhibits the reaction [FGF2 protein results in increased phosphorylation of MAPK1 protein] (PMID 15631803)
- the compound inhibits the reaction [FGF2 protein results in increased phosphorylation of MAPK3 protein] (PMID 15631803)
- the compound inhibits the reaction [TNF protein results in increased expression of TACR1 mRNA alternative form] (PMID 16154193)

Compound: SU 5402 (MeSH C105686)
